# ureidoglycolate lyase
EC 4.3.2.3
Class: Lyases > Carbon-nitrogen lyases > Amidine-lyases
Systematic name: (S)-ureidoglycolate urea-lyase (glyoxylate-forming)
Also called: ureidoglycolatase (ambiguous); ureidoglycolase (ambiguous); ureidoglycolate hydrolase (misleading); (S)-ureidoglycolate urea-lyase

## Reaction
  (S)-ureidoglycolate = glyoxylate + urea

## Reactions in KEGG
  (S)-Ureidoglycolate <=> Glyoxylate + Urea (R00776)

## Substrates
  (S)-ureidoglycolate

## Products
  glyoxylate; urea

## Pathways
  Purine metabolism (map00230)
  Metabolic pathways (map01100)

## Comment
  This microbial enzyme is involved in the degradation of ureidoglycolate, an intermediate of purine degradation. Not to be confused with EC 3.5.1.116, ureidoglycolate amidohydrolase, which releases ammonia rather than urea.

## Orthologs
  ureidoglycolate lyase (allA, K01483): budding yeast DAL3; E. coli allA
  ureidoglycolate lyase (ugl, K16856)

## History
  EC 4.3.2.3 created 1972, modified 2014

## References
  Trijbels F and Vogels GD. Allantoate and ureidoglycolate degradation by Pseudomonas aeruginosa. Biochim Biophys Acta 132:115-26 (1967) PMID:6030341
  Werner AK et al. Ureide catabolism in Arabidopsis thaliana and Escherichia coli. Nat Chem Biol 6:19-21 (2010) PMID:19935661
